Ortholog: glutaredoxin/glutathione-dependent peroxiredoxin
KEGG ortholog K24138
Symbol: prx3
EC: 1.11.1.25, 1.11.1.27

## Reactions catalysed
2 Glutathione + ROOH <=> Glutathione disulfide + H2O + ROH (R12578)

## Pathways
Glutathione metabolism (map00480)
Metabolic pathways (map01100)

## Functional classification
Enzymes > 1. Oxidoreductases > 1.11  Acting on a peroxide as acceptor > 1.11.1  Peroxidases > 1.11.1.25  glutaredoxin-dependent peroxiredoxin
Enzymes > 1. Oxidoreductases > 1.11  Acting on a peroxide as acceptor > 1.11.1  Peroxidases > 1.11.1.27  glutathione-dependent peroxiredoxin

## Cross-references
COG: COG0678

## References
Lim JG et al. Characterization of the Vibrio vulnificus 1-Cys peroxiredoxin Prx3 and regulation of its expression by the Fe-S cluster regulator IscR in response to oxidative stress and iron starvation. J Biol Chem 289:36263-74 (2014) doi:10.1074/jbc.M114.611020
